SBML model, repository egonw/lipidmaps-wp-curation: WP4971

Publication: PMID 16554828

Phosphatidylinositols are a family of lipids under the phosphatidylglyceride class. This pathway specifies several metabolic conversions between PIP, PIP2, PIP3 and other metabolites. Phosphorylation sites on the individual metabolites are drawn as states, with the location added as a number.
The main interactions within this pathway are based on Figure 1 of [https://doi.org/10.1038/nmeth867 Rusten et al], annotated with biochemical interaction database [https://www.rhea-db.org/ Rhea], and diseases (depicted in pink) with corresponding [https://www.omim.org/ OMIM-identifiers.]. Dashed lines depict proposed interactions which have not been characterised (yet)
[LINE:idfe391501] Interaction edge is invalid (one end is not connected). [LINE:id2ddcb487] Interaction edge is invalid (one end is not connected). [LINE:id53836e2e] Interaction edge is invalid (one end is not connected). [LINE:d2037] Interaction edge is invalid (one end is not connected). [LINE:adf33] Interaction edge is invalid (one end is not connected). [LINE:idf0f9ba93] Interaction edge is invalid (one end is not connected). [LINE:idb0670b43] Interaction edge is invalid (one end is not connected). [LINE:id8ea18bf6] Interaction edge is invalid (one end is not connected). [Label:a7eae] Label cannot be part of reaction. Tranforming to Unknown [Label:baa62] Label cannot be part of reaction. Tranforming to Unknown [Label:a6058] Label cannot be part of reaction. Tranforming to Unknown [Label:fffc2] Label cannot be part of reaction. Tranforming to Unknown [State:ba89c] state for SimpleMolecule is not supported. [State:c7d9b] state for SimpleMolecule is not supported. [State:deede] state for SimpleMolecule is not supported. [State:e3424] state for SimpleMolecule is not supported. [State:f63db] state for SimpleMolecule is not supported. [State:af720] state for SimpleMolecule is not supported. [State:dcefc] state for SimpleMolecule is not supported. [State:e4ec2] state for SimpleMolecule is not supported. [State:b2fee] state for SimpleMolecule is not supported. [State:e0f87] state for SimpleMolecule is not supported. [State:f2ae8] state for SimpleMolecule is not supported. [State:c0be4] state for SimpleMolecule is not supported. [State:f1309] state for SimpleMolecule is not supported. [State:fe393] state for SimpleMolecule is not supported. [State:a1b92] state for SimpleMolecule is not supported. [State:cce7e] state for SimpleMolecule is not supported. [State:b56f0] state for SimpleMolecule is not supported. [State:d8748] state for SimpleMolecule is not supported. [State:e096e] state for SimpleMolecule is not supported. [State:e9231] state for SimpleMolecule is not supported. [State:d2d3a] state for SimpleMolecule is not supported. [State:d9a41] state for SimpleMolecule is not supported. [State:df8c9] state for SimpleMolecule is not supported. [-:-] Miriam data (PUBMED: 9367159) for id44a279d0 already exists. Ignoring... [Complex:b3d27] Empty element is invalid


Species
- H2O: symbol species_0; initial 0; CHEBI:15377
- Ins(1,4,5)P3: symbol species_1; initial 0; CHEBI:203600. phosphorylated on position 1,4 and 5.
- PIP-5 kinase beta: symbol species_2; initial 0; UniProt O14986 PIP5K1B
- PLCB1: symbol species_3; initial 0; UniProt Q9NQ66 PLCB1
- PIP-4 kinase: symbol species_4; initial 0; EC 2.7.1.149. According to Rhea, this is the EC class.
- PI-3 kinase I: symbol species_5; initial 0; EC 2.7.1.137
- SACM1L: symbol species_6; initial 0; UniProt Q9NTJ5 SACM1L. Annotation based on Uniprot " Can also catalyze the hydrolysis of phosphatidylinositol 3-phosphate (PtdIns3P)" and EC.3.1.3.64
- ATP: symbol species_7; initial 0; CHEBI:30616
- PtdIns(4)P: symbol species_8; initial 0; CHEBI:58178. phosphorylated on position 1 and 4; position 1 connected to DAG. Localization: Golgi Function: Golgi-to-PM traffic
- DAG: symbol species_9; initial 0; CHEBI:17815. Diacylglycerol
- PLCG1: symbol species_10; initial 0; UniProt P19174 PLCG1
- PIP-4 kinase: symbol species_11; initial 0; EC 2.7.1.149. According to Rhea, this is the EC class.
- PLCB3: symbol species_12; initial 0; UniProt Q01970 PLCB3
- PLCE1: symbol species_13; initial 0; UniProt Q9P212 PLCE1
- f7393: symbol species_14; initial 0
- MTMR2: symbol species_15; initial 0; UniProt Q13614 MTMR2
- PLCB4: symbol species_16; initial 0; UniProt Q15147 PLCB4
- 4-phosphatase: symbol species_17; initial 0; EC 3.1.3.78. From [https://www.qmul.ac.uk/sbcs/iubmb/enzyme/EC3/1/3/78.html and https://enzyme.expasy.org/EC/3.1.3.78] :"Two pathways exist in mammalian cells to degrade 1-phosphatidyl-1D-myo-inositol 4,5-bisphosphate [PtdIns(4,5)P2] [2]. One is catalysed by this enzyme... The enzyme from human is specific for PtdIns(4,5)P2 as substrate, as it cannot use PtdIns(3,4,5)P3, PtdIns(3,4)P2, PtdIns(3,5)P2, PtdIns5P, PtdIns4P or PtdIns3P [2].In humans, the enzyme is localized to late endosomal/lysosomal membranes [2]." [2]: [PMID: 16365287]
- PI3K-C2β: symbol species_18; initial 0; UniProt O00750 PIK3C2B
- SBF2: symbol species_19; initial 0; UniProt Q86WG5 SBF2. aka Myotubularin-related protein 13
- MTM1: symbol species_20; initial 0; UniProt Q13496 MTM1. aka Myotubularin; gene name given in Fig. 1 of [PMID:16554828].
- PI-3 kinase I: symbol species_21; initial 0; EC 2.7.1.137
- PIK3CG: symbol species_22; initial 0; UniProt P48736 PIK3CG
- PLCB2: symbol species_23; initial 0; UniProt Q00722 PLCB2
- MTMR8: symbol species_24; initial 0; UniProt Q96EF0 MTMR8
- MTMR4: symbol species_25; initial 0; UniProt Q9NYA4 MTMR4
- OCRL: symbol species_26; initial 0; UniProt Q01968 OCRL
- PIP4K2C: symbol species_27; initial 0; UniProt Q8TBX8 PIP4K2C
- Francois-Neetens fleck 
corneal dystrophy: symbol species_28; initial 0; OMIM:121850
- PtdIns(3)P: symbol species_29; initial 0; CHEBI:58088. phosphorylated on position 1 and 3; position 1 connected to DAG. Localization: Endosomes Function: Endocytic membrane traffic, autophagy, phagosome maturation
- PIP-5 kinase beta: symbol species_30; initial 0; UniProt O14986 PIP5K1B
- PIK3CA: symbol species_31; initial 0; UniProt P42336 PIK3CA
- PIP-5 kinase alpha: symbol species_32; initial 0; UniProt Q99755 PIP5K1A
- PI-3 kinase III: symbol species_33; initial 0; EC 2.7.1.137
- PIK3CD: symbol species_34; initial 0; UniProt O00329 PIK3CD
- SHIP (1): symbol species_35; initial 0; UniProt Q92835 INPP5D. EC:3.1.3.86. Annotated based on caption of Fig. 1 [PMID:16554828] and "Src homology 2 (SH2) domain containing inositol polyphosphate 5-phosphatase 1 (SHIP1)" [https://en.wikipedia.org/wiki/INPP5D]
- b8d3e: symbol species_36; initial 0
- PIK3CB: symbol species_37; initial 0; UniProt P42338 PIK3CB
- c6a79: symbol species_38; initial 0
- PI3K-C2α: symbol species_39; initial 0; UniProt O00443 PIK3C2A
- PIK3CB: symbol species_40; initial 0; UniProt P42338 PIK3CB
- PTEN: symbol species_41; initial 0; UniProt P60484 PTEN
- PIK3CA: symbol species_42; initial 0; UniProt P42336 PIK3CA
- PLCH1: symbol species_43; initial 0; UniProt Q4KWH8 PLCH1
- PIP4K2B: symbol species_44; initial 0; UniProt P78356 PIP4K2B
- MTMR1: symbol species_45; initial 0; UniProt Q13613 MTMR1
- PLCG2: symbol species_46; initial 0; UniProt P16885 PLCG2
- PIP4K2A: symbol species_47; initial 0; UniProt P48426 PIP4K2A
- PtdIns(4,5)P2: symbol species_48; initial 0; CHEBI:58456. phosphatidylinositol 4,5-bisphosphate Localization: Plasma membrane, Nucleus Function: Endocytosis, cytoskeletal dynamics
- PI-3 kinase I: symbol species_49; initial 0; EC 2.7.1.137
- Phosphate: symbol species_50; initial 0; CHEBI:43474
- MTMR6: symbol species_51; initial 0; UniProt Q9Y217 MTMR6
- dea4a: symbol species_52; initial 0
- PIK3CA: symbol species_53; initial 0; UniProt P42336 PIK3CA
- MTMR9: symbol species_54; initial 0; UniProt Q96QG7 MTMR9
- PIP-5 kinase alpha: symbol species_55; initial 0; UniProt Q99755 PIP5K1A
- PIP-5 kinase gamma: symbol species_56; initial 0; UniProt O60331 PIP5K1C. "PIP5Kγ, has three splicing variance; PIP5Kγ635, PIP5γ661, and PIP5Kγ687, making it one of the key regulators for producing PI(4,5)P2" [https://en.wikipedia.org/wiki/Phosphatidylinositol-4-phosphate_5-_kinases_(PIP5K)_in_neuronal_development]
- PIK3R4: symbol species_57; initial 0; UniProt Q99570 PIK3R4
- Oculocerebrorenal 
syndrome of Lowe: symbol species_58; initial 0; OMIM:309000
- f4855: symbol species_59; initial 0
- PLCD1: symbol species_60; initial 0; UniProt P51178 PLCD1
- H+: symbol species_61; initial 0; CHEBI:15378
- Eta isotypes:
Beta isotypes:
Delta isotypes:
Epsilon isotype:
Gamma isotypes:
Zeta isotype:: symbol species_62; initial 0
- PIP4K2A: symbol species_63; initial 0; UniProt P48426 PIP4K2A
- PIP4P2: symbol species_64; initial 0; UniProt Q8N4L2 PIP4P2
- PLCZ1: symbol species_65; initial 0; UniProt Q86YW0 PLCZ1
- Charcot-Marie-Tooth 
type 4B syndrome: symbol species_66; initial 0; OMIM:601382
- d9ede: symbol species_67; initial 0
- PIP-5 kinase gamma: symbol species_68; initial 0; UniProt O60331 PIP5K1C. "PIP5Kγ, has three splicing variance; PIP5Kγ635, PIP5γ661, and PIP5Kγ687, making it one of the key regulators for producing PI(4,5)P2" [https://en.wikipedia.org/wiki/Phosphatidylinositol-4-phosphate_5-_kinases_(PIP5K)_in_neuronal_development]
- MTMRs: symbol species_69; initial 0
- PtdIns(3,4,5)P3: symbol species_70; initial 0; CHEBI:57836. phosphorylated on position 1, 3, 4 and 5; position 1 connected to DAG. Localization: Plasma membrane Function: Signaling, cytoskeletal dynamics
- PIK3CD: symbol species_71; initial 0; UniProt O00329 PIK3CD
- d01f4: symbol species_72; initial 0
- MTMR7: symbol species_73; initial 0; UniProt Q9Y216 MTMR7
- PIKfyve: symbol species_74; initial 0; UniProt Q9Y2I7 PIKFYVE
- PTEN: symbol species_75; initial 0; UniProt P60484 PTEN
- 4-phosphatase: symbol species_76; initial 0; EC 3.1.3.78. From [https://www.qmul.ac.uk/sbcs/iubmb/enzyme/EC3/1/3/78.html and https://enzyme.expasy.org/EC/3.1.3.78] :"Two pathways exist in mammalian cells to degrade 1-phosphatidyl-1D-myo-inositol 4,5-bisphosphate [PtdIns(4,5)P2] [2]. One is catalysed by this enzyme... The enzyme from human is specific for PtdIns(4,5)P2 as substrate, as it cannot use PtdIns(3,4,5)P3, PtdIns(3,4)P2, PtdIns(3,5)P2, PtdIns5P, PtdIns4P or PtdIns3P [2].In humans, the enzyme is localized to late endosomal/lysosomal membranes [2]." [2]: [PMID: 16365287]
- PIK3CD: symbol species_77; initial 0; UniProt O00329 PIK3CD
- MTMR12: symbol species_78; initial 0; UniProt Q9C0I1 MTMR12
- PtdIns(3,5)P2: symbol species_79; initial 0; CHEBI:57923. phosphorylated on position 1, 3 and 5; position 1 connected to DAG. Localization: Endosomes Function: Osmotic stress responses, signaling, vacuole homeostasis
- Phospholipase C: symbol species_80; initial 0; EC 3.1.4.11
- PIP4P1: symbol species_81; initial 0; UniProt Q86T03 PIP4P1
- PIP4K2B: symbol species_82; initial 0; UniProt P78356 PIP4K2B
- cf038: symbol species_83; initial 0
- f9450: symbol species_84; initial 0
- SBF1: symbol species_85; initial 0; UniProt O95248 SBF1. aka Myotubularin-related protein 5
- da968: symbol species_86; initial 0
- MTMR3: symbol species_87; initial 0; UniProt Q13615 MTMR3
- PLCD4: symbol species_88; initial 0; UniProt Q9BRC7 PLCD4
- PIP4K2C: symbol species_89; initial 0; UniProt Q8TBX8 PIP4K2C
- f3636: symbol species_90; initial 0
- PIK3CB: symbol species_91; initial 0; UniProt P42338 PIK3CB
- PLCH2: symbol species_92; initial 0; UniProt O75038 PLCH2
- ADP: symbol species_93; initial 0; CHEBI:456216
- PIK3C3: symbol species_94; initial 0; UniProt Q8NEB9 PIK3C3
- PtdIns(3,4)P2: symbol species_95; initial 0; CHEBI:57658. phosphorylated on position 1, 3 and 4; position 1 connected to DAG. Localization: Plasma membrane Function: Signaling, phagocyte oxidase, cytoskeletal dynamics
- PI3K-C2γ: symbol species_96; initial 0; UniProt O75747 PIK3C2G
- PIP4P2: symbol species_97; initial 0; UniProt Q8N4L2 PIP4P2
- a6f36: symbol species_98; initial 0
- PI-3 kinase II: symbol species_99; initial 0; EC 2.7.1.154. See also https://en.wikipedia.org/wiki/Class_II_PI_3-kinases
- PtdIns(5)P: symbol species_100; initial 0; CHEBI:57795. aka phosphatidylinositol 5-phosphate phosphorylated on position 1 and 5; position 1 connected to DAG. Localization: Nucleus Function: Apoptosis
- PtdIns: symbol species_101; initial 0; CHEBI:57880. phosphorylated on position 1; position 1 connected to DAG.
- MTMR10: symbol species_102; initial 0; UniProt Q9NXD2 MTMR10
- PIK3CG: symbol species_103; initial 0; UniProt P48736 PIK3CG
- MTMR11: symbol species_104; initial 0; UniProt A4FU01 MTMR11
- PIP4P1: symbol species_105; initial 0; UniProt Q86T03 PIP4P1
- PIK3CG: symbol species_106; initial 0; UniProt P48736 PIK3CG
- PLCD3: symbol species_107; initial 0; UniProt Q8N3E9 PLCD3
- myotubular 
myopathy: symbol species_108; initial 0; OMIM:310400

Reactions
1. idf46796ac (biochemical reaction): PtdIns(3,4)P2 => PtdIns(4)P
   catalyst: PTEN (species_75)
   rhea 18374
   "PTEN protein acts as a phosphatase to dephosphorylate phosphatidylinositol (3,4,5)-trisphosphate (PtdIns (3,4,5)P3 or PIP3)." [https://en.wikipedia.org/wiki/PTEN_(gene)]
2. ea4b8 (biochemical reaction): MTMR2 => Charcot-Marie-Tooth 
type 4B syndrome
3. id7170c556 (biochemical reaction): PtdIns(4)P => PtdIns
   catalyst: f9450
   rhea 55653
4. e2161 (catalysis): PtdIns(5)P => PtdIns(3,5)P2
5. id258f298a (biochemical reaction): PtdIns(3,4,5)P3 => PtdIns(4,5)P2
   catalyst: PTEN (species_41)
   rhea 21294
6. id8c9035b0 (biochemical reaction): PtdIns => PtdIns(4)P
   catalyst: da968
   rhea 55654
7. idc6bff518 (biochemical reaction): PtdIns(3)P => PtdIns(3,4)P2
   catalyst: f9450
   rhea 17195
8. idfb679763 (biochemical reaction): PtdIns(4,5)P2 => PtdIns(4)P + Oculocerebrorenal 
syndrome of Lowe
   catalyst: OCRL
   rhea 14426
9. id44a279d0 (biochemical reaction): PtdIns(5)P => PtdIns(4,5)P2
   catalyst: f4855
   rhea 12281, PMID 9367159
   The addition of a third phosphate to obtain PtdIns(4,5)P2 can be performed by two enzymes, which either add the phosphate at the D4 or D5 position in the inositol ring. This last phosphorylation step is depending on where the second phosphphate is located (D5 or D4 repectively). Rephrased from [PMID: 9367159]: "The type I enzyme PIP-4-kinase phosphorylates PtdIns-4-P at the D-5 position (of the inositol ring).The type II enzyme however ( abundant in some tissues), phosphorylates PtdIns-5-P at the D-4 position, and thus should be considered as a 4-OH kinase, or PIP(4)K."
10. id97188e21 (biochemical reaction): PtdIns + ATP => PtdIns(3)P + f3636
   catalyst: PIK3C3
   rhea 12710
11. id88e07046 (catalysis): PtdIns(5)P => PtdIns
12. id741db54d (biochemical reaction): PtdIns(3,5)P2 => PtdIns(5)P
   catalysts: MTM1, MTMRs
13. id8a3aba31 (biochemical reaction): PtdIns(4,5)P2 => PtdIns(3,4,5)P3
   catalyst: f7393
   rhea 21293
14. ffbc0 (catalysis): PtdIns => PtdIns(5)P
15. id27fd394c (biochemical reaction): PtdIns(4)P => PtdIns(3,4)P2
   catalyst: dea4a
   rhea 18375
16. bc391 (biochemical reaction): PtdIns(4,5)P2 => PtdIns(5)P
   catalyst: da968
   rhea 12282, PMID 16365287, PMID 29056325
17. id16059930 (biochemical reaction): PtdIns(3,4,5)P3 => PtdIns(3,4)P2
   catalyst: SHIP (1)
   rhea 25529
18. id9bdbb488 (biochemical reaction): PtdIns + Phosphate => PtdIns(3)P + H2O
   catalysts: d9ede, cf038
   rhea 12318
19. id503e90bf (biochemical reaction): PtdIns(3,4)P2 => PtdIns(3,4,5)P3
   catalyst: a6f36
   rhea 25530
20. iddfa2f862 (biochemical reaction): PtdIns(3)P + H2O => PtdIns + Phosphate + myotubular 
myopathy
   catalysts: MTM1, MTMRs, SACM1L
   rhea 12317
21. id25f4d717 (biochemical reaction): PtdIns(4)P => PtdIns(4,5)P2
   catalyst: b8d3e
   rhea 14427
22. idb76ba86a (biochemical reaction): PtdIns(4,5)P2 => Ins(1,4,5)P3 + DAG
   catalyst: Eta isotypes:
Beta isotypes:
Delta isotypes:
Epsilon isotype:
Gamma isotypes:
Zeta isotype:
   rhea 33180
23. id5f48fbe (biochemical reaction): PtdIns(3,4)P2 => PtdIns(3)P
   catalyst: c6a79
   rhea 17194
24. idfb8ce1eb (biochemical reaction): PtdIns(3)P => PtdIns(3,5)P2 + Francois-Neetens fleck 
corneal dystrophy
   catalyst: PIKfyve
   rhea 13610
25. e0fdb (catalysis): PtdIns(3,5)P2 => PtdIns(3)P